EC 2.4.2.10: orotate phosphoribosyltransferase

Reaction catalysed:
- orotidine 5'-phosphate + diphosphate = orotate + 5-phospho-alpha-D-ribose 1-diphosphate
Other names: OPRT; orotidine-5'-phosphate diphosphorylase; orotidine-5'-phosphate pyrophosphorylase; orotidylic acid phosphorylase
Comments:
- The enzyme from higher eukaryotes also catalyzes the reaction listed as EC 4.1.1.23.
Class: Transferases (EC 2.-.-.-) > Glycosyltransferases (EC 2.4.-.-) > Pentosyltransferases (EC 2.4.2.-)
Rhea reactions: orotidine 5'-phosphate + diphosphate = orotate + 5-phospho-alpha-D-ribose 1-diphosphate (RHEA:10380)
Cofactors recorded on its proteins: Mg(2+) (442), Mn(2+) (1)
Pathways recorded on its proteins:
- Pyrimidine metabolism; UMP biosynthesis via de novo pathway; UMP from orotate (484)
- Pyrimidine metabolism; UMP biosynthesis via salvage pathway; UMP from uracil (1)

Swiss-Prot proteins (471 in 466 organisms):
- Acidithiobacillus ferrooxidans (strain ATCC 53993 / BNL-5-31) (Leptospirillum ferrooxidans (ATCC 53993)): pyrE (B5EQ26)
- Acinetobacter baumannii (strain AB0057): pyrE (B7ICE9)
- Acinetobacter baumannii (strain AB307-0294): pyrE (B7GV69)
- Acinetobacter baumannii (strain ACICU): pyrE (B2I1J9)
- Acinetobacter baumannii (strain ATCC 17978 / DSM 105126 / CIP 53.77 / LMG 1025 / NCDC KC755 / 5377): pyrE (A3M9Y5)
- Acinetobacter baylyi (strain ATCC 33305 / BD413 / ADP1): pyrE (Q6F6Z6)
- Actinobacillus pleuropneumoniae serotype 3 (strain JL03): pyrE (B0BT67)
- Actinobacillus pleuropneumoniae serotype 5b (strain L20): pyrE (A3MZ36)
- Actinobacillus pleuropneumoniae serotype 7 (strain AP76): pyrE (B3H0G3)
- Actinobacillus succinogenes (strain ATCC 55618 / DSM 22257 / CCUG 43843 / 130Z): pyrE (A6VLF2)
- Aeromonas salmonicida (strain A449): pyrE (A4SHC9)
- Aeropyrum pernix (strain ATCC 700893 / DSM 11879 / JCM 9820 / NBRC 100138 / K1): pyrE (Q9Y9D8)
- Agathobacter rectalis (strain ATCC 33656 / DSM 3377 / JCM 17463 / KCTC 5835 / VPI 0990) (Eubacterium rectale): pyrE (C4ZF78)
- Agrobacterium fabrum (strain C58 / ATCC 33970) (Agrobacterium tumefaciens (strain C58)): pyrE (Q8UI98)
- Aliivibrio fischeri (strain MJ11) (Vibrio fischeri): pyrE (B5FFE3)
- Alteromonas mediterranea (strain DSM 17117 / CIP 110805 / LMG 28347 / Deep ecotype): pyrE (B4S200)
- Aquifex aeolicus (strain VF5): pyrE (O67742)
- Arabidopsis thaliana (Mouse-ear cress): PYRE-F (Q42586)
- Archaeoglobus fulgidus (strain ATCC 49558 / DSM 4304 / JCM 9628 / NBRC 100126 / VC-16): pyrE (O28533)
- Azotobacter vinelandii (strain DJ / ATCC BAA-1303): pyrE (C1DI51)
- Bacillus anthracis: pyrE (Q81WF6)
- Bacillus anthracis (strain A0248): pyrE (C3P652)
- Bacillus anthracis (strain CDC 684 / NRRL 3495): pyrE (C3L744)
- Bacillus caldolyticus: pyrE (P46534)
- Bacillus cereus (strain AH820): pyrE (B7JJW9)
- Bacillus cereus (strain ATCC 10987 / NRS 248): pyrE (Q732I7)
- Bacillus cereus (strain ATCC 14579 / DSM 31 / CCUG 7414 / JCM 2152 / NBRC 15305 / NCIMB 9373 / NCTC 2599 / NRRL B-3711): pyrE (Q819S7)
- Bacillus cereus (strain B4264): pyrE (B7H6L8)
- Bacillus cereus (strain G9842): pyrE (B7IUP2)
- Bacillus cytotoxicus (strain DSM 22905 / CIP 110041 / 391-98 / NVH 391-98): pyrE (A7GRK7)
- Bacillus licheniformis (strain ATCC 14580 / DSM 13 / JCM 2505 / CCUG 7422 / NBRC 12200 / NCIMB 9375 / NCTC 10341 / NRRL NRS-1264 / Gibson 46): pyrE (Q65JU3)
- Bacillus mycoides (strain KBAB4) (Bacillus weihenstephanensis): pyrE (A9VTC2)
- Bacillus pumilus (strain SAFR-032): pyrE (A8FD21)
- Bacillus subtilis (strain 168): pyrE (P25972)
- Bacillus thuringiensis subsp. konkukian (strain 97-27): pyrE (Q6HET2)
- Bacteroides fragilis (strain ATCC 25285 / DSM 2151 / CCUG 4856 / JCM 11019 / LMG 10263 / NCTC 9343 / Onslow / VPI 2553 / EN-2): pyrE (Q5LI12)
- Bacteroides fragilis (strain YCH46): pyrE (Q64Z17)
- Bacteroides thetaiotaomicron (strain ATCC 29148 / DSM 2079 / JCM 5827 / CCUG 10774 / NCTC 10582 / VPI-5482 / E50): pyrE (Q8A1D5)
- Bartonella bacilliformis (strain ATCC 35685 / KC583 / Herrer 020/F12,63): pyrE (A1US32)
- Bartonella henselae (strain ATCC 49882 / DSM 28221 / CCUG 30454 / Houston 1) (Rochalimaea henselae): pyrE (Q6G463)
- Bartonella quintana (strain Toulouse) (Rochalimaea quintana): pyrE (Q6G086)
- Bartonella tribocorum (strain DSM 28219 / CCUG 45778 / CIP 105476 / IBS 506): pyrE (A9IRL8)
- Bifidobacterium adolescentis (strain ATCC 15703 / DSM 20083 / NCTC 11814 / E194a): pyrE (A1A1G3)
- Bifidobacterium animalis subsp. lactis (strain AD011): pyrE (B8DUJ6)
- Bifidobacterium longum (strain DJO10A): pyrE (B3DS55)
- Bifidobacterium longum (strain NCC 2705): pyrE (Q8G661)
- Bifidobacterium longum subsp. infantis (strain ATCC 15697 / DSM 20088 / JCM 1222 / NCTC 11817 / S12): pyrE (B7GRU8)
- Bordetella avium (strain 197N): pyrE (Q2KU70)
- Bordetella bronchiseptica (strain ATCC BAA-588 / NCTC 13252 / RB50) (Alcaligenes bronchisepticus): pyrE (Q7WEU9)
- Bordetella parapertussis (strain 12822 / ATCC BAA-587 / NCTC 13253): pyrE (Q7W3H5)
- Bordetella pertussis (strain Tohama I / ATCC BAA-589 / NCTC 13251): pyrE (Q7VSN4)
- Bordetella petrii (strain ATCC BAA-461 / DSM 12804 / CCUG 43448 / CIP 107267 / Se-1111R): pyrE (A9I0G7)
- Bos taurus (Bovine): UMPS (P31754)
- Bradyrhizobium diazoefficiens (strain JCM 10833 / BCRC 13528 / IAM 13628 / NBRC 14792 / USDA 110): pyrE (Q89BL4)
- Bradyrhizobium sp. (strain BTAi1 / ATCC BAA-1182): pyrE (A5EST0)
- Bradyrhizobium sp. (strain ORS 278): pyrE (A4YL97)
- Brucella abortus (strain 2308): pyrE (Q2YN10)
- Brucella abortus (strain S19): pyrE (B2SAD1)
- Brucella abortus biovar 1 (strain 9-941): pyrE (Q57E89)
- Brucella anthropi (strain ATCC 49188 / DSM 6882 / CCUG 24695 / JCM 21032 / LMG 3331 / NBRC 15819 / NCTC 12168 / Alc 37) (Ochrobactrum anthropi): pyrE (A6X294)
- Brucella canis (strain ATCC 23365 / NCTC 10854 / RM-666): pyrE (A9MA28)
- Brucella melitensis biotype 1 (strain ATCC 23456 / CCUG 17765 / NCTC 10094 / 16M): pyrE (P65910)
- Brucella melitensis biotype 2 (strain ATCC 23457): pyrE (C0RHZ5)
- Brucella ovis (strain ATCC 25840 / 63/290 / NCTC 10512): pyrE (A5VPJ0)
- Brucella suis (strain ATCC 23445 / NCTC 10510): pyrE (B0CKX9)
- Brucella suis biovar 1 (strain 1330): pyrE (P65911)
- Buchnera aphidicola subsp. Acyrthosiphon pisum (strain 5A): pyrE (B8D8C3)
- Buchnera aphidicola subsp. Acyrthosiphon pisum (strain APS) (Acyrthosiphon pisum symbiotic bacterium): pyrE (P57622)
- Buchnera aphidicola subsp. Acyrthosiphon pisum (strain Tuc7): pyrE (B8D880)
- Buchnera aphidicola subsp. Baizongia pistaciae (strain Bp): pyrE (P59575)
- Caenorhabditis elegans: R12E2.11 (O61790), umps-1 (G5EDZ2)
- Caldanaerobacter subterraneus subsp. tengcongensis (strain DSM 15242 / JCM 11007 / NBRC 100824 / MB4) (Thermoanaerobacter tengcongensis): pyrE (P58858)
- Caldicellulosiruptor bescii (strain ATCC BAA-1888 / DSM 6725 / KCTC 15123 / Z-1320) (Anaerocellum thermophilum): pyrE (B9MS28)
- Caldicellulosiruptor saccharolyticus (strain ATCC 43494 / DSM 8903 / Tp8T 6331): pyrE (A4XKT8)
- Campylobacter concisus (strain 13826): pyrE (A7ZGD3)
- Campylobacter curvus (strain 525.92): pyrE (A7H149)
- Campylobacter fetus subsp. fetus (strain 82-40): pyrE (A0RRR2)
- Campylobacter hominis (strain ATCC BAA-381 / DSM 21671 / CCUG 45161 / LMG 19568 / NCTC 13146 / CH001A): pyrE (A7HZX7)
- Campylobacter jejuni (strain RM1221): pyrE (Q5HWM9)
- Campylobacter jejuni subsp. doylei (strain ATCC BAA-1458 / RM4099 / 269.97): pyrE (A7H1T2)
- Campylobacter jejuni subsp. jejuni serotype O:2 (strain ATCC 700819 / NCTC 11168): pyrE (Q9PIR1)
- Campylobacter jejuni subsp. jejuni serotype O:23/36 (strain 81-176): pyrE (A1VXV5)
- Campylobacter jejuni subsp. jejuni serotype O:6 (strain 81116 / NCTC 11828): pyrE (A8FK23)
- Campylobacter lari (strain RM2100 / D67 / ATCC BAA-1060): pyrE (B9KE25)
- Carboxydothermus hydrogenoformans (strain ATCC BAA-161 / DSM 6008 / Z-2901): pyrE (Q3AC07)
- Caulobacter sp. (strain K31): pyrE (B0T3H5)
- Caulobacter vibrioides (strain ATCC 19089 / CIP 103742 / CB 15) (Caulobacter crescentus): pyrE (Q9A810)
- Caulobacter vibrioides (strain NA1000 / CB15N) (Caulobacter crescentus): pyrE (B8H621)
- Cellvibrio japonicus (strain Ueda107) (Pseudomonas fluorescens subsp. cellulosa): pyrE (B3PG74)
- Cenarchaeum symbiosum (strain A): pyrE (A0RY85)
- Cereibacter sphaeroides (strain ATCC 17023 / DSM 158 / JCM 6121 / CCUG 31486 / LMG 2827 / NBRC 12203 / NCIMB 8253 / ATH 2.4.1.) (Rhodobacter sphaeroides): pyrE (Q3J555)
- Cereibacter sphaeroides (strain ATCC 17025 / ATH 2.4.3) (Rhodobacter sphaeroides): pyrE (A4WPB6)
- Cereibacter sphaeroides (strain ATCC 17029 / ATH 2.4.9) (Rhodobacter sphaeroides): pyrE (A3PH80)
- Cereibacter sphaeroides (strain KD131 / KCTC 12085) (Rhodobacter sphaeroides): pyrE (B9KMA3)
- Chlamydia caviae (strain ATCC VR-813 / DSM 19441 / 03DC25 / GPIC) (Chlamydophila caviae): pyrE (Q824L3)
- Chlamydia felis (strain Fe/C-56) (Chlamydophila felis): pyrE (Q252Z2)
- Chlamydia pneumoniae (Chlamydophila pneumoniae): pyrE (Q9Z7U6)
- Chlorobaculum parvum (strain DSM 263 / NCIMB 8327) (Chlorobium vibrioforme subsp. thiosulfatophilum): pyrE (B3QLE2)
- Chlorobium phaeobacteroides (strain BS1): pyrE (B3EPT5)
- Chlorobium phaeobacteroides (strain DSM 266 / SMG 266 / 2430): pyrE (A1BJI2)
- Chlorobium phaeovibrioides (strain DSM 265 / 1930) (Prosthecochloris vibrioformis (strain DSM 265)): pyrE (A4SGU2)
- Chromobacterium violaceum (strain ATCC 12472 / DSM 30191 / JCM 1249 / CCUG 213 / NBRC 12614 / NCIMB 9131 / NCTC 9757 / MK): pyrE (Q7NQ92)
- Chromohalobacter israelensis (strain ATCC BAA-138 / DSM 3043 / CIP 106854 / NCIMB 13768 / 1H11) (Chromohalobacter salexigens): pyrE (Q1QSL0)
- Clostridioides difficile (strain 630) (Peptoclostridium difficile): pyrE (Q18CS5)
- Clostridium acetobutylicum (strain ATCC 824 / DSM 792 / JCM 1419 / IAM 19013 / LMG 5710 / NBRC 13948 / NRRL B-527 / VKM B-1787 / 2291 / W): pyrE (Q97N11)
- Clostridium beijerinckii (strain ATCC 51743 / NCIMB 8052) (Clostridium acetobutylicum): pyrE (A6LS60)
- Clostridium botulinum (strain 657 / Type Ba4): pyrE (C3KU81)
- Clostridium botulinum (strain ATCC 19397 / Type A): pyrE (A7FYI6)
- Clostridium botulinum (strain Alaska E43 / Type E3): pyrE (B2UW87)
- Clostridium botulinum (strain Eklund 17B / Type B): pyrE (B2TNF7)
- Clostridium botulinum (strain Hall / ATCC 3502 / NCTC 13319 / Type A): pyrE (A5I6W5)
- Clostridium botulinum (strain Kyoto / Type A2): pyrE (C1FLB0)
- Clostridium botulinum (strain Langeland / NCTC 10281 / Type F): pyrE (A7GIH6)
- Clostridium botulinum (strain Loch Maree / Type A3): pyrE (B1L1E1)
- Clostridium botulinum (strain Okra / Type B1): pyrE (B1INE1)
- Clostridium perfringens (strain 13 / Type A): pyrE (Q8XL65)
- Clostridium perfringens (strain ATCC 13124 / DSM 756 / JCM 1290 / NCIMB 6125 / NCTC 8237 / Type A): pyrE (Q0TRB3)
- Clostridium perfringens (strain SM101 / Type A): pyrE (Q0STN9)
- Clostridium tetani (strain Massachusetts / E88): pyrE (Q891J4)
- Coccidioides immitis (strain RS) (Valley fever fungus): URA5 (Q1DNB0)
- Coccidioides posadasii (strain C735) (Valley fever fungus): URA5 (O93849)
- Colletotrichum graminicola (Maize anthracnose fungus) (Glomerella graminicola): PYR1 (P35788)
- Colwellia psychrerythraea (strain 34H / ATCC BAA-681) (Vibrio psychroerythus): pyrE (Q48AN2)
- Corynebacterium glutamicum (strain ATCC 13032 / DSM 20300 / JCM 1318 / BCRC 11384 / CCUG 27702 / LMG 3730 / NBRC 12168 / NCIMB 10025 / NRRL B-2784 / 534): pyrE (Q8NM11)
- Corynebacterium glutamicum (strain R): pyrE (A4QHG9)
- Coxiella burnetii (strain RSA 493 / Nine Mile phase I): pyrE (Q45918)
- Cronobacter sakazakii (strain ATCC BAA-894) (Enterobacter sakazakii): pyrE (A7MQA9)
- Cryptococcus deneoformans (strain B-3501A) (Cryptococcus neoformans var. neoformans serotype D): URA5 (P0CQ41)
- Cryptococcus deneoformans (strain JEC21 / ATCC MYA-565) (Cryptococcus neoformans var. neoformans serotype D): URA5 (P0CS95)
- Cryptococcus neoformans (strain H99 / ATCC 208821 / CBS 10515 / FGSC 9487) (Cryptococcus neoformans var. grubii serotype A): URA5 (J9VQB3)
- Cupriavidus metallidurans (strain ATCC 43123 / DSM 2839 / NBRC 102507 / CH34) (Ralstonia metallidurans): pyrE (Q1LS40)
- Cupriavidus necator (strain ATCC 17699 / DSM 428 / KCTC 22496 / NCIMB 10442 / H16 / Stanier 337) (Ralstonia eutropha): pyrE (Q0KF45)
- Cutibacterium acnes (strain DSM 16379 / KPA171202) (Propionibacterium acnes): pyrE (Q6A910)
- Cytophaga hutchinsonii (strain ATCC 33406 / DSM 1761 / CIP 103989 / NBRC 15051 / NCIMB 9469 / D465): pyrE (Q11RP3)
- Deinococcus radiodurans (strain ATCC 13939 / DSM 20539 / JCM 16871 / CCUG 27074 / LMG 4051 / NBRC 15346 / NCIMB 9279 / VKM B-1422 / R1): pyrE (Q9RX68)
- Desulfatibacillum aliphaticivorans: pyrE (B8FNN4)
- Desulforamulus reducens (strain ATCC BAA-1160 / DSM 100696 / MI-1) (Desulfotomaculum reducens): pyrE (A4J563)
- Dichelobacter nodosus (strain VCS1703A): pyrE (A5EY64)
- Dictyostelium discoideum (Social amoeba): pyr56 (P09556)
- Dinoroseobacter shibae (strain DSM 16493 / NCIMB 14021 / DFL 12): pyrE (A8LRS7)
- Drosophila melanogaster (Fruit fly): r-l (Q01637)
- Edwardsiella ictaluri (strain 93-146): pyrE (C5B9D0)
- Enterobacter sp. (strain 638): pyrE (A4W507)
- Enterococcus faecalis (strain ATCC 47077 / OG1RF): pyrE (F2MMN7)
- Enterococcus faecalis (strain ATCC 700802 / V583): pyrE (P0DH75)
- Erwinia tasmaniensis (strain DSM 17950 / CFBP 7177 / CIP 109463 / NCPPB 4357 / Et1/99): pyrE (B2VF77)
- Erythrobacter litoralis (strain HTCC2594): pyrE (Q2NCF5)
- Escherichia coli (strain 55989 / EAEC): pyrE (B7L766)
- Escherichia coli (strain ATCC 8739 / DSM 1576 / NBRC 3972 / NCIMB 8545 / WDCM 00012 / Crooks): pyrE (B1IYV8)
- Escherichia coli (strain K12 / DH10B): pyrE (B1X976)
- Escherichia coli (strain K12 / MC4100 / BW2952): pyrE (C4ZXN4)
- Escherichia coli (strain K12): pyrE (P0A7E3)
- Escherichia coli (strain SE11): pyrE (B6I3L9)
- Escherichia coli (strain SMS-3-5 / SECEC): pyrE (B1LK79)
- Escherichia coli O127:H6 (strain E2348/69 / EPEC): pyrE (B7UM49)
- Escherichia coli O139:H28 (strain E24377A / ETEC): pyrE (A7ZTJ3)
- Escherichia coli O157:H7: pyrE (Q8XD99)
- Escherichia coli O157:H7 (strain EC4115 / EHEC): pyrE (B5YWE0)
- Escherichia coli O17:K52:H18 (strain UMN026 / ExPEC): pyrE (B7NEU6)
- Escherichia coli O45:K1 (strain S88 / ExPEC): pyrE (B7MFK3)
- Escherichia coli O6:H1 (strain CFT073 / ATCC 700928 / UPEC): pyrE (P0A7E4)
- Escherichia coli O6:K15:H31 (strain 536 / UPEC): pyrE (Q0TBG7)
- Escherichia coli O7:K1 (strain IAI39 / ExPEC): pyrE (B7NQ04)
- Escherichia coli O8 (strain IAI1): pyrE (B7M4C7)
- Escherichia coli O81 (strain ED1a): pyrE (B7N1U3)
- Escherichia coli O9:H4 (strain HS): pyrE (A8A6A4)
- Escherichia fergusonii (strain ATCC 35469 / DSM 13698 / CCUG 18766 / IAM 14443 / JCM 21226 / LMG 7866 / NBRC 102419 / NCTC 12128 / CDC 0568-73): pyrE (B7LVK4)
- Fusobacterium nucleatum subsp. nucleatum (strain ATCC 25586 / DSM 15643 / BCRC 10681 / CIP 101130 / JCM 8532 / KCTC 2640 / LMG 13131 / VPI 4355): pyrE (P58856)
- Gillisella ampelina (strain ATCC BAA-846 / DSM 112012 / S4) (Agrobacterium vitis): pyrE (B9JQW1)
- Glaesserella parasuis serovar 5 (strain SH0165) (Haemophilus parasuis): pyrE (B8F557)
- Haemophilus ducreyi (strain 35000HP / ATCC 700724): pyrE (Q7VKV3)
- Haemophilus influenzae (strain 86-028NP): pyrE (Q4QNR7)
- Haemophilus influenzae (strain ATCC 51907 / DSM 11121 / KW20 / Rd): pyrE (P43855)
- Haemophilus influenzae (strain PittEE): pyrE (A5UAL7)
- Haemophilus influenzae (strain PittGG): pyrE (A5UG90)
- Hahella chejuensis (strain KCTC 2396): pyrE (Q2S8N8)
- Halalkalibacterium halodurans (strain ATCC BAA-125 / DSM 18197 / FERM 7344 / JCM 9153 / C-125) (Bacillus halodurans): pyrE (Q9K9W3)
- Halobacterium salinarum (strain ATCC 700922 / JCM 11081 / NRC-1) (Halobacterium halobium): pyrE (Q9HNG2)
- Haloferax volcanii (strain ATCC 29605 / DSM 3757 / JCM 8879 / NBRC 14742 / NCIMB 2012 / VKM B-1768 / DS2) (Halobacterium volcanii): pyrE2 (D4GZW2)
- Haloquadratum walsbyi (strain DSM 16790 / HBSQ001): pyrE (Q18FD1)
- Halorhodospira halophila (strain DSM 244 / SL1) (Ectothiorhodospira halophila (strain DSM 244 / SL1)): pyrE (A1WZE3)
- Hamiltonella defensa subsp. Acyrthosiphon pisum (strain 5AT): pyrE (C4K3W9)
- Helicobacter acinonychis (strain Sheeba): pyrE (Q17Z49)
- Helicobacter pylori (strain ATCC 700392 / 26695) (Campylobacter pylori): pyrE (P56162)
- Helicobacter pylori (strain DSM 105292 / G27): pyrE (B5Z8Q2)
- Helicobacter pylori (strain HPAG1): pyrE (Q1CS04)
- Helicobacter pylori (strain J99 / ATCC 700824) (Campylobacter pylori J99): pyrE (Q9ZJX0)
- Helicobacter pylori (strain P12): pyrE (B6JN97)
- Helicobacter pylori (strain Shi470): pyrE (B2UV21)
- Heliobacterium modesticaldum (strain ATCC 51547 / Ice1): pyrE (B0TDZ8)
- Herminiimonas arsenicoxydans: pyrE (A4G1L0)
- Homo sapiens (Human): UMPS (P11172)
- Hyperthermus butylicus (strain DSM 5456 / JCM 9403 / PLM1-5): pyrE (A2BJ25)
- Hyphomonas neptunium (strain ATCC 15444): pyrE (Q0C3U2)
- Jannaschia sp. (strain CCS1): pyrE (Q28RK4)
- Janthinobacterium sp. (strain Marseille) (Minibacterium massiliensis): pyrE (A6SUD4)
- Klebsiella pneumoniae subsp. pneumoniae (strain ATCC 700721 / MGH 78578): pyrE (A6TFN4)
- Klebsiella variicola (strain 342) (Klebsiella pneumoniae): pyrE (B5XTG0)
- Kluyveromyces lactis (strain ATCC 8585 / CBS 2359 / DSM 70799 / NBRC 1267 / NRRL Y-1140 / WM37) (Yeast) (Candida sphaerica): URA5 (O13474)
- Lachnoclostridium phytofermentans (strain ATCC 700394 / DSM 18823 / ISDg) (Clostridium phytofermentans): pyrE (A9KKR4)
- Lactiplantibacillus plantarum (strain ATCC BAA-793 / NCIMB 8826 / WCFS1) (Lactobacillus plantarum): pyrE (P77889)
- Lactobacillus johnsonii (strain CNCM I-12250 / La1 / NCC 533): pyrE (Q74J27)
- Lactococcus lactis subsp. cremoris (strain MG1363): pyrE (A2RLC0)
- Lactococcus lactis subsp. cremoris (strain SK11): pyrE (Q02ZC9)
- Lactococcus lactis subsp. lactis (strain IL1403) (Streptococcus lactis): pyrE (Q9CGM8)
- Laribacter hongkongensis (strain HLHK9): pyrE (C1D6F5)
- Legionella pneumophila (strain Corby): pyrE (A5IBA2)
- Legionella pneumophila (strain Lens): pyrE (Q5WX86)
- Legionella pneumophila (strain Paris): pyrE (Q5X5W4)
- Legionella pneumophila subsp. pneumophila (strain Philadelphia 1 / ATCC 33152 / DSM 7513): pyrE (Q5ZW83)
- Leptospira biflexa serovar Patoc (strain Patoc 1 / ATCC 23582 / Paris): pyrE (B0SL24)
- Leptospira biflexa serovar Patoc (strain Patoc 1 / Ames): pyrE (B0SCV6)
- Leptospira borgpetersenii serovar Hardjo-bovis (strain JB197): pyrE (Q04R73)
- Leptospira borgpetersenii serovar Hardjo-bovis (strain L550): pyrE (Q053K4)
- Levilactobacillus brevis (strain ATCC 367 / BCRC 12310 / CIP 105137 / JCM 1170 / LMG 11437 / NCIMB 947 / NCTC 947) (Lactobacillus brevis): pyrE (Q03NE4)
- Listeria innocua serovar 6a (strain ATCC BAA-680 / CLIP 11262): pyrE (Q92AH7)
- Listeria monocytogenes serotype 4b (strain F2365): pyrE (Q71YI5)
- Listeria monocytogenes serovar 1/2a (strain ATCC BAA-679 / EGD-e): pyrE (Q8Y668)
- Malacoplasma penetrans (strain HF-2) (Mycoplasma penetrans): pyrE (Q8EUY4)
- Mannheimia succiniciproducens (strain KCTC 0769BP / MBEL55E): pyrE (Q65W02)
- Maricaulis maris (strain MCS10) (Caulobacter maris): pyrE (Q0APC1)
- Maridesulfovibrio salexigens (strain ATCC 14822 / DSM 2638 / NCIMB 8403 / VKM B-1763) (Desulfovibrio salexigens): pyrE (C6BW21)
- Marinobacter nauticus (strain ATCC 700491 / DSM 11845 / VT8) (Marinobacter aquaeolei): pyrE (A1TY28)
- Marinomonas sp. (strain MWYL1): pyrE (A6VSX4)
- Mesorhizobium japonicum (strain LMG 29417 / CECT 9101 / MAFF 303099) (Mesorhizobium loti (strain MAFF 303099)): pyrE1 (Q98AN7), pyrE2 (Q985B1)
- Metarhizium anisopliae (Entomophthora anisopliae): URA5 (O42767)
- Methanocaldococcus jannaschii (strain ATCC 43067 / DSM 2661 / JAL-1 / JCM 10045 / NBRC 100440) (Methanococcus jannaschii): pyrE (Q58509)
- Methanocella arvoryzae (strain DSM 22066 / NBRC 105507 / MRE50): pyrE (Q0W6Q2)
- Methanococcus maripaludis (strain DSM 14266 / JCM 13030 / NBRC 101832 / S2 / LL): pyrE (Q6LX60)
- Methanocorpusculum labreanum (strain ATCC 43576 / DSM 4855 / Z): pyrE (A2SQ87)
- Methanoculleus marisnigri (strain ATCC 35101 / DSM 1498 / JR1): pyrE (A3CU84)
- Methanopyrus kandleri (strain AV19 / DSM 6324 / JCM 9639 / NBRC 100938): pyrE (P58860)
- Methanosarcina acetivorans (strain ATCC 35395 / DSM 2834 / JCM 12185 / C2A): pyrE (P58859)
- Methanosarcina mazei (strain ATCC BAA-159 / DSM 3647 / Goe1 / Go1 / JCM 11833 / OCM 88) (Methanosarcina frisia): pyrE (Q8Q0J4)
- Methanosphaera stadtmanae (strain ATCC 43021 / DSM 3091 / JCM 11832 / MCB-3): pyrE (Q2NFI3)
- Methanospirillum hungatei JF-1 (strain ATCC 27890 / DSM 864 / NBRC 100397 / JF-1): pyrE (Q2FPQ2)
- Methanothermobacter thermautotrophicus (strain ATCC 29096 / DSM 1053 / JCM 10044 / NBRC 100330 / Delta H) (Methanobacterium thermoautotrophicum): pyrE (O27888)
- Methylibium petroleiphilum (strain ATCC BAA-1232 / LMG 22953 / PM1): pyrE (A2SBW1)
- Methylobacterium nodulans (strain LMG 21967 / CNCM I-2342 / ORS 2060): pyrE (B8IT23)
- Methylobacterium sp. (strain 4-46): pyrE (B0UN77)
- Methylococcus capsulatus (strain ATCC 33009 / NCIMB 11132 / Bath): pyrE (Q8VR31)
- Methylorubrum extorquens (strain CM4 / NCIMB 13688) (Methylobacterium extorquens): pyrE (B7KVD0)
- Methylorubrum extorquens (strain PA1) (Methylobacterium extorquens): pyrE (A9VYY9)
- Methylorubrum populi (strain ATCC BAA-705 / NCIMB 13946 / BJ001) (Methylobacterium populi): pyrE (B1ZJQ5)
- Mus musculus (Mouse): Umps (P13439)
- Mycobacterium avium (strain 104): pyrE (A0QLX9)
- Mycobacterium bovis (strain ATCC BAA-935 / AF2122/97): pyrE (P0A5U1)
- Mycobacterium bovis (strain BCG / Pasteur 1173P2): pyrE (A1KFK3)
- Mycobacterium leprae (strain TN): pyrE (Q9CB28)
- Mycobacterium tuberculosis (strain ATCC 25177 / H37Ra): pyrE (A5TZA9)
- Mycobacterium tuberculosis (strain ATCC 25618 / H37Rv): pyrE (P9WHK9)
- Mycobacterium tuberculosis (strain CDC 1551 / Oshkosh): pyrE (P9WHK8)
- Naegleria gruberi (Amoeba): UMP (Q25566)
- Natronomonas pharaonis (strain ATCC 35678 / DSM 2160 / CIP 103997 / JCM 8858 / NBRC 14720 / NCIMB 2260 / Gabara) (Halobacterium pharaonis): pyrE (Q3IT15)
- Neisseria gonorrhoeae (strain ATCC 700825 / FA 1090): pyrE (Q5FAK5)
- Neisseria gonorrhoeae (strain NCCP11945): pyrE (B4RNV9)
- Neisseria meningitidis serogroup A / serotype 4A (strain DSM 15465 / Z2491): pyrE (P65914)
- Neisseria meningitidis serogroup B (strain ATCC BAA-335 / MC58): pyrE (P65915)
- Neisseria meningitidis serogroup C (strain 053442): pyrE (A9M1F6)
- Neisseria meningitidis serogroup C / serotype 2a (strain ATCC 700532 / DSM 15464 / FAM18): pyrE (A1KS25)
- Neurospora crassa (strain ATCC 24698 / 74-OR23-1A / CBS 708.71 / DSM 1257 / FGSC 987): ura-5 (Q7RVF7)
- Nicotiana tabacum (Common tobacco): PYR5-6 (Q42942)
- Nitratiruptor sp. (strain SB155-2): pyrE (A6Q639)
- Nitrosococcus oceani (strain ATCC 19707 / BCRC 17464 / JCM 30415 / NCIMB 11848 / C-107): pyrE (Q3J6V6)
- Nitrosomonas europaea (strain ATCC 19718 / CIP 103999 / KCTC 2705 / NBRC 14298): pyrE (Q820K1)
- Nitrosospira multiformis (strain ATCC 25196 / NCIMB 11849 / C 71): pyrE (Q2YCI8)
- Nocardioides sp. (strain ATCC BAA-499 / JS614): pyrE (A1SPW6)
- Nostoc sp. (strain PCC 7120 / SAG 25.82 / UTEX 2576): pyrE (Q8YM41), pyrFE (Q8YSY4)
- Novosphingobium aromaticivorans (strain ATCC 700278 / DSM 12444 / CCUG 56034 / CIP 105152 / NBRC 16084 / F199): pyrE (Q2G9W6)
- Oceanobacillus iheyensis (strain DSM 14371 / CIP 107618 / JCM 11309 / KCTC 3954 / HTE831): pyrE (Q8ER35)
- Oryza sativa subsp. japonica (Rice): UMPS1 (Q9LDN2), UMPS2 (Q8RZA1)
- Parvibaculum lavamentivorans (strain DS-1 / DSM 13023 / NCIMB 13966): pyrE (A7HX43)
- Pasteurella multocida (strain Pm70): pyrE (Q9CJW4)
- Pectobacterium carotovorum subsp. carotovorum (strain PC1): pyrE (C6DIC6)
- Pelotomaculum thermopropionicum (strain DSM 13744 / JCM 10971 / SI): pyrE (A5D197)
- Phenylobacterium zucineum (strain HLK1): pyrE (B4RCV1)
- Phocaeicola vulgatus (strain ATCC 8482 / DSM 1447 / JCM 5826 / CCUG 4940 / NBRC 14291 / NCTC 11154) (Bacteroides vulgatus): pyrE (A6KYP1)
- Photobacterium profundum (strain SS9): pyrE (Q6LVN7)
- Photorhabdus laumondii subsp. laumondii (strain DSM 15139 / CIP 105565 / TT01) (Photorhabdus luminescens subsp. laumondii): pyrE (Q7MY25)
- Picrophilus torridus (strain ATCC 700027 / DSM 9790 / JCM 10055 / NBRC 100828 / KAW 2/3): pyrE (Q6L2K9)
- Podospora anserina (Pleurage anserina): URA5 (P08309)
- Polaromonas naphthalenivorans (strain CJ2): pyrE (A1VIL5)
- Polynucleobacter asymbioticus (strain DSM 18221 / CIP 109841 / QLW-P1DMWA-1) (Polynucleobacter necessarius subsp. asymbioticus): pyrE (A4T0F4)
- Polynucleobacter necessarius subsp. necessarius (strain STIR1): pyrE (B1XSI4)
- Pongo abelii (Sumatran orangutan) (Pongo pygmaeus abelii): UMPS (Q5R514)
- Porphyromonas gingivalis (strain ATCC BAA-308 / W83): pyrE (Q7MUX4)
- Prochlorococcus marinus (strain MIT 9211): pyrE (A9BDP7)
- Prochlorococcus marinus (strain MIT 9303): pyrE (A2CCL7)
- Prochlorococcus marinus (strain MIT 9313): pyrE (Q7V4S7)
- Prochlorococcus marinus (strain MIT 9515): pyrE (A2BUQ6)
- Prochlorococcus marinus (strain NATL1A): pyrE (A2C0A9)
- Prochlorococcus marinus (strain SARG / CCMP1375 / SS120): pyrE (Q7VDR1)
- Prosthecochloris aestuarii (strain DSM 271 / SK 413): pyrE (B4S5W8)
- Proteus mirabilis (strain HI4320): pyrE (B4F0W4)
- Pseudoalteromonas translucida (strain TAC 125): pyrE (Q3IJI1)
- Pseudomonas aeruginosa (strain ATCC 15692 / DSM 22644 / CIP 104116 / JCM 14847 / LMG 12228 / 1C / PRS 101 / PAO1): pyrE (P50587)
- Pseudomonas aeruginosa (strain LESB58): pyrE (B7V5M2)
- Pseudomonas aeruginosa (strain UCBPP-PA14): pyrE (Q02E31)
- Pseudomonas entomophila (strain DSM 28517 / CCUG 61470 / CECT 7985 / L48): pyrE (Q1I2T8)
- Pseudomonas fluorescens (strain ATCC BAA-477 / NRRL B-23932 / Pf-5): pyrE (Q4K3R9)
- Pseudomonas fluorescens (strain Pf0-1): pyrE (Q3K4M3)
- Pseudomonas fluorescens (strain SBW25): pyrE (C3K476)
- Pseudomonas paraeruginosa (strain DSM 24068 / PA7) (Pseudomonas aeruginosa (strain PA7)): pyrE (A6VED8)
- Pseudomonas putida (strain ATCC 47054 / DSM 6125 / CFBP 8728 / NCIMB 11950 / KT2440): pyrE (Q88C92)
- Pseudomonas putida (strain ATCC 700007 / DSM 6899 / JCM 31910 / BCRC 17059 / LMG 24140 / F1): pyrE (A5WB07)
- Pseudomonas putida (strain GB-1): pyrE (B0KQ92)
- Pseudomonas putida (strain W619): pyrE (B1J4L6)
- Pseudomonas savastanoi pv. phaseolicola (strain 1448A / Race 6) (Pseudomonas syringae pv. phaseolicola (strain 1448A / Race 6)): pyrE (Q48Q10)
- Pseudomonas syringae pv. syringae (strain B728a): pyrE (Q4ZZY3)
- Pseudomonas syringae pv. tomato (strain ATCC BAA-871 / DC3000): pyrE (Q88BD7)
- Pyrobaculum aerophilum (strain ATCC 51768 / DSM 7523 / JCM 9630 / CIP 104966 / NBRC 100827 / IM2): pyrE (Q8ZTG3)
- Pyrobaculum arsenaticum (strain DSM 13514 / JCM 11321 / PZ6): pyrE (A4WLH7)
- Pyrobaculum calidifontis (strain DSM 21063 / JCM 11548 / VA1): pyrE (A3MX27)
- Pyrobaculum islandicum (strain DSM 4184 / JCM 9189 / GEO3): pyrE (A1RRV2)
- Pyrococcus abyssi: pyrE (P0CL78)
- Pyrococcus abyssi (strain GE5 / Orsay): pyrE (P0CL79)
- Pyrococcus furiosus (strain ATCC 43587 / DSM 3638 / JCM 8422 / Vc1): pyrE (P58861)
- Pyrococcus horikoshii (strain ATCC 700860 / DSM 12428 / JCM 9974 / NBRC 100139 / OT-3): pyrE (O58855)
- Ralstonia nicotianae (strain ATCC BAA-1114 / GMI1000) (Ralstonia solanacearum): pyrE (Q8Y342)
- Ralstonia pickettii (strain 12J): pyrE (B2UD27)
- Rhizobium etli (strain ATCC 51251 / DSM 11541 / JCM 21823 / NBRC 15573 / CFN 42): pyrE (Q2KCZ1)
- Rhizobium etli (strain CIAT 652): pyrE (B3Q0A6)
- Rhizobium johnstonii (strain DSM 114642 / LMG 32736 / 3841) (Rhizobium leguminosarum bv. viciae): pyrE (Q1MM09)
- Rhizobium leguminosarum bv. trifolii: pyrE (P42719)
- Rhizobium leguminosarum bv. trifolii (strain WSM2304): pyrE (B5ZNS6)
- Rhizobium meliloti (strain 1021) (Ensifer meliloti) (Sinorhizobium meliloti): pyrE (Q92SC6)
- Rhizobium rhizogenes (strain K84 / ATCC BAA-868) (Agrobacterium radiobacter): pyrE (B9J8H7)
- Rhizorhabdus wittichii (strain DSM 6014 / CCUG 31198 / JCM 15750 / NBRC 105917 / EY 4224 / RW1) (Sphingomonas wittichii): pyrE (A5VD53)
- Rhodopirellula baltica (strain DSM 10527 / NCIMB 13988 / SH1): pyrE (Q7UYX5)
- Rhodopseudomonas palustris (strain ATCC BAA-98 / CGA009): pyrE (Q6N0N8)
- Rhodopseudomonas palustris (strain BisB18): pyrE (Q20WV6)
- Rhodopseudomonas palustris (strain BisB5): pyrE (Q13CJ6)
- Rhodopseudomonas palustris (strain HaA2): pyrE (Q2J1V2)
- Rhodopseudomonas palustris (strain TIE-1): pyrE (B3QC92)
- Roseobacter denitrificans (strain ATCC 33942 / OCh 114) (Erythrobacter sp. (strain OCh 114)) (Roseobacter denitrificans): pyrE (Q163V5)
- Ruegeria pomeroyi (strain ATCC 700808 / DSM 15171 / DSS-3) (Silicibacter pomeroyi): pyrE (Q5LQ42)
- Ruegeria sp. (strain TM1040) (Silicibacter sp.): pyrE (Q1GFQ6)
- Ruthia magnifica subsp. Calyptogena magnifica: pyrE (A1AXP4)
- Saccharolobus solfataricus (strain ATCC 35092 / DSM 1617 / JCM 11322 / P2) (Sulfolobus solfataricus): pyrE (Q9UX09)
- Saccharomyces cerevisiae (strain ATCC 204508 / S288c) (Baker's yeast): URA5 (P13298), URA10 (P30402)
- Saccharophagus degradans (strain 2-40 / ATCC 43961 / DSM 17024): pyrE (Q21EF2)
- Salmonella agona (strain SL483): pyrE (B5EXE6)
- Salmonella arizonae (strain ATCC BAA-731 / CDC346-86 / RSK2980): pyrE (A9MKN3)
- Salmonella choleraesuis (strain SC-B67): pyrE (Q57IA0)
- Salmonella dublin (strain CT_02021853): pyrE (B5FM65)
- Salmonella enteritidis PT4 (strain P125109): pyrE (B5R5G6)
- Salmonella gallinarum (strain 287/91 / NCTC 13346): pyrE (B5RG81)
- Salmonella heidelberg (strain SL476): pyrE (B4T9Y5)
- Salmonella newport (strain SL254): pyrE (B4SXE3)
- Salmonella paratyphi A (strain AKU_12601): pyrE (B5BI16)
- Salmonella paratyphi A (strain ATCC 9150 / SARB42): pyrE (Q5PC26)
- Salmonella paratyphi B (strain ATCC BAA-1250 / SPB7): pyrE (A9MVN7)
- Salmonella paratyphi C (strain RKS4594): pyrE (C0Q1X4)
- Salmonella schwarzengrund (strain CVM19633): pyrE (B4TZY3)
- Salmonella typhi: pyrE (Q8Z2H5)
- Salmonella typhimurium (strain LT2 / SGSC1412 / ATCC 700720): pyrE (P08870)
- Schizosaccharomyces pombe (strain 972 / ATCC 24843) (Fission yeast): ura5 (O94331)
- Serratia proteamaculans (strain 568): pyrE (A8GLE9)
- Shewanella oneidensis (strain ATCC 700550 / JCM 31522 / CIP 106686 / LMG 19005 / NCIMB 14063 / MR-1): pyrE (Q8E9L5)
- Shigella boydii serotype 18 (strain CDC 3083-94 / BS512): pyrE (B2TTV6)
- Shigella boydii serotype 4 (strain Sb227): pyrE (Q31UY4)
- Shigella dysenteriae serotype 1 (strain Sd197): pyrE (Q329L4)
- Shigella flexneri: pyrE (Q83J15)
- Shigella flexneri serotype 5b (strain 8401): pyrE (Q0SYG9)
- Shigella sonnei (strain Ss046): pyrE (Q3YW04)
- Sinorhizobium fredii (strain NBRC 101917 / NGR234): pyrE (C3MF81)
- Sinorhizobium medicae (strain WSM419) (Ensifer medicae): pyrE (A6U5N7)
- Sorangium cellulosum (strain So ce56) (Polyangium cellulosum (strain So ce56)): pyrE (A9GUD3)
- Sordaria macrospora (strain ATCC MYA-333 / DSM 997 / K(L3346) / K-hell): URA5 (P18904)
- Sphingopyxis alaskensis (strain DSM 13593 / LMG 18877 / RB2256) (Sphingomonas alaskensis): pyrE (Q1GTA2)
- Staphylococcus aureus (strain COL): pyrE (Q5HGM7)
- Staphylococcus aureus (strain MRSA252): pyrE (Q6GHN0)
- Staphylococcus aureus (strain MSSA476): pyrE (Q6GA08)
- Staphylococcus aureus (strain MW2): pyrE (Q8NX25)
- Staphylococcus aureus (strain Mu50 / ATCC 700699): pyrE (P65916)
- Staphylococcus aureus (strain N315): pyrE (P99144)
- Staphylococcus epidermidis (strain ATCC 12228 / FDA PCI 1200): pyrE (Q8CSW7)
- Staphylococcus epidermidis (strain ATCC 35984 / DSM 28319 / BCRC 17069 / CCUG 31568 / BM 3577 / RP62A): pyrE (Q5HPY6)
- Staphylococcus haemolyticus (strain JCSC1435): pyrE (Q4L5Q7)
- Staphylococcus saprophyticus subsp. saprophyticus (strain ATCC 15305 / DSM 20229 / NCIMB 8711 / NCTC 7292 / S-41): pyrE (Q49WY6)
- Staphylothermus marinus (strain ATCC 43588 / DSM 3639 / JCM 9404 / F1): pyrE (A3DM49)
- Stenotrophomonas maltophilia (strain K279a): pyrE (B2FJX2)
- Stenotrophomonas maltophilia (strain R551-3): pyrE (B4STF6)
- Streptococcus agalactiae serotype III (strain NEM316): pyrE (P65917)
- Streptococcus agalactiae serotype Ia (strain ATCC 27591 / A909 / CDC SS700): pyrE (Q3K146)
- Streptococcus agalactiae serotype V (strain ATCC BAA-611 / 2603 V/R): pyrE (P65918)
- Streptococcus gordonii (strain Challis / ATCC 35105 / BCRC 15272 / CH1 / DL1 / V288): pyrE (A8AXM7)
- Streptococcus mutans serotype c (strain ATCC 700610 / UA159): pyrE (Q8DTV2)
- Streptococcus pneumoniae (strain ATCC BAA-255 / R6): pyrE (Q8DQL5)
- Streptococcus pneumoniae serotype 19F (strain G54): pyrE (B5E302)
- Streptococcus pneumoniae serotype 2 (strain D39 / NCTC 7466): pyrE (Q04LJ2)
- Streptococcus pneumoniae serotype 4 (strain ATCC BAA-334 / TIGR4): pyrE (P0CB78)
- Streptococcus pyogenes serotype M1: pyrE (Q9A076)
- Streptococcus pyogenes serotype M12 (strain MGAS2096): pyrE (Q1JC80)
- Streptococcus pyogenes serotype M12 (strain MGAS9429): pyrE (Q1JM64)
- Streptococcus pyogenes serotype M18 (strain MGAS8232): pyrE (P65920)
- Streptococcus pyogenes serotype M2 (strain MGAS10270): pyrE (Q1JHA9)
- Streptococcus pyogenes serotype M28 (strain MGAS6180): pyrE (Q48U09)
- Streptococcus pyogenes serotype M3 (strain ATCC BAA-595 / MGAS315): pyrE (P0DD68)
- Streptococcus pyogenes serotype M3 (strain SSI-1): pyrE (P0DD69)
- Streptococcus pyogenes serotype M4 (strain MGAS10750): pyrE (Q1J728)
- Streptococcus pyogenes serotype M5 (strain Manfredo): pyrE (A2RF04)
- Streptococcus pyogenes serotype M6 (strain ATCC BAA-946 / MGAS10394): pyrE (Q5XCK7)
- Streptococcus sanguinis (strain SK36): pyrE (A3CN88)
- Streptococcus thermophilus (strain ATCC BAA-250 / LMG 18311): pyrE (Q5M4H9)
- Streptococcus thermophilus (strain ATCC BAA-491 / LMD-9): pyrE (Q03KS5)
- Streptococcus thermophilus (strain CNRZ 1066): pyrE (Q5LZW8)
- Streptomyces avermitilis (strain ATCC 31267 / DSM 46492 / JCM 5070 / NBRC 14893 / NCIMB 12804 / NRRL 8165 / MA-4680): pyrE (Q82EU1)
- Streptomyces coelicolor (strain ATCC BAA-471 / A3(2) / M145): pyrE (Q9X8R7)
- Stutzerimonas stutzeri (strain A1501) (Pseudomonas stutzeri): pyrE (A4VGS1)
- Sulfolobus acidocaldarius (strain ATCC 33909 / DSM 639 / JCM 8929 / NBRC 15157 / NCIMB 11770): pyrE (O08359)
- Sulfurimonas denitrificans (strain ATCC 33889 / DSM 1251) (Thiomicrospira denitrificans (strain ATCC 33889 / DSM 1251)): pyrE (Q30NT9)
- Sulfurisphaera tokodaii (strain DSM 16993 / JCM 10545 / NBRC 100140 / 7) (Sulfolobus tokodaii): pyrE (Q970X1)
- Sulfurovum sp. (strain NBC37-1): pyrE (A6Q687)
- Synechococcus sp. (strain CC9605): pyrE (Q3AN25)
- Synechococcus sp. (strain CC9902): pyrE (Q3B095)
- Synechocystis sp. (strain ATCC 27184 / PCC 6803 / Kazusa): pyrE (Q55574)
- Teredinibacter turnerae (strain ATCC 39867 / T7901): pyrE (C5BLH1)
- Thermoanaerobacter pseudethanolicus (strain ATCC 33223 / 39E) (Clostridium thermohydrosulfuricum): pyrE (B0KA31)
- Thermoanaerobacter sp. (strain X514): pyrE (B0K2E4)
- Thermococcus gammatolerans (strain DSM 15229 / JCM 11827 / EJ3): pyrE (C5A1Y3)
- Thermococcus kodakarensis (strain ATCC BAA-918 / JCM 12380 / KOD1) (Pyrococcus kodakaraensis (strain KOD1)): pyrE (Q5JHF4)
- Thermoplasma acidophilum (strain ATCC 25905 / DSM 1728 / JCM 9062 / NBRC 15155 / AMRC-C165): pyrE (Q9HM15)
- Thermoplasma volcanium (strain ATCC 51530 / DSM 4299 / JCM 9571 / NBRC 15438 / GSS1): pyrE (Q97CT9)
- Thermosipho melanesiensis (strain DSM 12029 / CIP 104789 / BI429): pyrE (A6LJP2)
- Thermosynechococcus vestitus (strain NIES-2133 / IAM M-273 / BP-1): pyrE (Q8DHW5)
- Thermotoga maritima (strain ATCC 43589 / DSM 3109 / JCM 10099 / NBRC 100826 / MSB8): pyrE (Q9WYG6)
- Thermotoga neapolitana (strain ATCC 49049 / DSM 4359 / NBRC 107923 / NS-E): pyrE (B9KBW7)
- Thermotoga petrophila (strain ATCC BAA-488 / DSM 13995 / JCM 10881 / RKU-1): pyrE (A5IK86)
- Thermotoga sp. (strain RQ2): pyrE (B1L9F7)
- Thermus thermophilus: pyrE (P61499)
- Thermus thermophilus (strain ATCC 27634 / DSM 579 / HB8): pyrE (Q5SHI8)
- Thermus thermophilus (strain ATCC BAA-163 / DSM 7039 / HB27): pyrE (P61498)
- Thioalkalivibrio sulfidiphilus (strain HL-EbGR7): pyrE (B8GTF1)
- Thiobacillus denitrificans (strain ATCC 25259 / T1): pyrE (Q3SM42)
- Trichoderma reesei (Filamentous fungus) (Hypocrea jecorina): ura5 (P21846)
- Tropheryma whipplei (strain TW08/27) (Whipple's bacillus): pyrE (Q83H88)
- Tropheryma whipplei (strain Twist) (Whipple's bacillus): pyrE (Q83FI4)
- Vesicomyosocius okutanii subsp. Calyptogena okutanii (strain HA): pyrE (A5CVN5)
- Vibrio atlanticus (strain LGP32) (Vibrio splendidus (strain Mel32)): pyrE (B7VHJ8)
- Vibrio cholerae serotype O1 (strain ATCC 39315 / El Tor Inaba N16961): pyrE (Q9KVD5)
- Vibrio parahaemolyticus serotype O3:K6 (strain RIMD 2210633): pyrE (Q87T92)
- Vibrio vulnificus (strain CMCP6): pyrE (Q8DDX5)
- Vibrio vulnificus (strain YJ016): pyrE (Q7MPT2)
- Wolinella succinogenes (strain ATCC 29543 / DSM 1740 / CCUG 13145 / JCM 31913 / LMG 7466 / NCTC 11488 / FDC 602W) (Vibrio succinogenes): pyrE (Q7MAD7)
- Xanthomonas campestris pv. campestris (strain 8004): pyrE (Q4UPQ3)
- Xanthomonas campestris pv. campestris (strain ATCC 33913 / DSM 3586 / NCPPB 528 / LMG 568 / P 25): pyrE (Q8P469)
- Xanthomonas campestris pv. campestris (strain B100): pyrE (B0RXL2)
- Xanthomonas citri pv. citri (strain 306): pyrE (Q8PFS5)
- Xanthomonas euvesicatoria pv. vesicatoria (strain 85-10) (Xanthomonas campestris pv. vesicatoria): pyrE (Q3BNB6)
- Xanthomonas oryzae pv. oryzae (strain MAFF 311018): pyrE (Q2P898)
- Xylella fastidiosa (strain 9a5c): pyrE (Q9PGZ3)
- Xylella fastidiosa (strain M12): pyrE (B0U1J0)
- Xylella fastidiosa (strain M23): pyrE (B2I6N0)
- Xylella fastidiosa (strain Temecula1 / ATCC 700964): pyrE (Q87F16)
- Yarrowia lipolytica (strain CLIB 122 / E 150) (Yeast) (Candida lipolytica): URA5 (P41923)
- Yersinia enterocolitica serotype O:8 / biotype 1B (strain NCTC 13174 / 8081): pyrE (A1JHW8)
- Yersinia pestis: pyrE (Q8ZJP7)
- Yersinia pestis (strain Pestoides F): pyrE (A4TSE1)
- Yersinia pestis bv. Antiqua (strain Angola): pyrE (A9R670)
- Yersinia pestis bv. Antiqua (strain Antiqua): pyrE (Q1C263)
- Yersinia pestis bv. Antiqua (strain Nepal516): pyrE (Q1CCZ8)
- Yersinia pseudotuberculosis serotype I (strain IP32953): pyrE (Q66GE0)
- Yersinia pseudotuberculosis serotype IB (strain PB1/+): pyrE (B2JYM9)
- Yersinia pseudotuberculosis serotype O:1b (strain IP 31758): pyrE (A7FCT0)
- Yersinia pseudotuberculosis serotype O:3 (strain YPIII): pyrE (B1JQX7)
